# Mitochondrial respiratory chain complex I
Organism: Mus musculus
Complex Portal accession: CPX-266
Also called: Mitochondrial Complex I; NADH Coenzyme Q oxidoreductase; Complex I - NADH:Ubiquinone oxidoreductase; Coenzyme Q reductase; Complex 1 dehydrogenase; Complex I (electron transport chain); Complex I (mitochondrial electron transport); Complex I (NADH:Q1 oxidoreductase); Dihydronicotinamide adenine dinucleotide-coenzyme Q reductase; DPNH-coenzyme Q reductase; DPNH-ubiquinone reductase; Electron transfer complex I. Mitochondrial electron transport complex 1. Mitochondrial electron transport complex I; NADH coenzyme Q1 reductase; NADH-coenzyme Q oxidoreductase; NADH-coenzyme Q reductase; NADH-CoQ oxidoreductase; NADH-CoQ reductase; NADH-Q6 oxidoreductase; NADH-ubiquinone oxidoreductase; NADH-ubiquinone reductase; NADH-ubiquinone-1 reductase; NADH:ubiquinone oxidoreductase complex; Reduced nicotinamide adenine dinucleotide-coenzyme Q reductase; Type 1 dehydrogenase; Ubiquinone reductase; NADH:ubiquinone oxidoreductase

Catalyses the first step of electron transport by the oxidation of NADH, thus providing two electrons for the reduction of ubiquinone. Electron transfer is coupled with the translocation of protons across the membrane, generating a proton motive force. Human has one additional member of the complex, NDUFB1 (O75438) but an orthologue of this cannot be found in rodents. An additional protein, NDUFA4L2 (Q4FZG9), may also be apart of the complex.

Properties: Consists of two arms that are perpendicular to each other , a hydrophobic arm embedded in the lipid membrane and a hydrophilic, hydrogenase-like peripheral arm pro-truding into the mitochondrial matrix. The peripheral arm of the L-shaped molecule contains flavin mononucleotide and eight or nine iron-sulfur clusters as redox prosthetic groups. Seven of the iron-sulfur clusters form a linear electron transfer chain between flavin and quinone.

Gene Ontology: mitochondrial inner membrane (GO:0005743); NADH binding (GO:0070404); NADH dehydrogenase (ubiquinone (GO:0008137); aerobic respiration (GO:0009060); mitochondrial ATP synthesis co (GO:0042776); respiratory chain complex I (GO:0045271); quinone binding (GO:0048038)

Components:
FAD (CHEBI:16238)
iron-sulfur cluster (CHEBI:30408)
Fe2S2 iron-sulfur cluster (CHEBI:49601), 1 copy
FMN(3-) (CHEBI:58210)
Fe4S4 iron-sulfur cluster (CHEBI:64607), 4 copies
Ndufb11 (NADH dehydrogenase [ubiquinone] 1 beta subcomplex subunit 11, mitochondrial, UniProt O09111)
Ndufa1 (NADH dehydrogenase [ubiquinone] 1 alpha subcomplex subunit 1, UniProt O35683)
Mtnd1 (NADH-ubiquinone oxidoreductase chain 1, UniProt P03888)
ND2 (NADH-ubiquinone oxidoreductase chain 2, UniProt P03893)
mt-Nd3 (NADH-ubiquinone oxidoreductase chain 3, UniProt P03899)
ND4L (NADH-ubiquinone oxidoreductase chain 4L, UniProt P03903)
ND4 (NADH-ubiquinone oxidoreductase chain 4, UniProt P03911)
ND5 (NADH-ubiquinone oxidoreductase chain 5, UniProt P03921)
ND6 (NADH-ubiquinone oxidoreductase chain 6, UniProt P03925)
Ndufb1 (NADH dehydrogenase [ubiquinone] 1 beta subcomplex subunit 1, UniProt P0DN34)
Ndufs6 (NADH dehydrogenase [ubiquinone] iron-sulfur protein 6, mitochondrial, UniProt P52503)
Ndufb6 (NADH dehydrogenase [ubiquinone] 1 beta subcomplex subunit 6, UniProt Q3UIU2)
Ndufa12 (NADH dehydrogenase [ubiquinone] 1 alpha subcomplex subunit 12, UniProt Q7TMF3)
Ndufv3 (NADH dehydrogenase [ubiquinone] flavoprotein 3, mitochondrial, UniProt Q8BK30)
Ndufs8 (NADH dehydrogenase [ubiquinone] iron-sulfur protein 8, mitochondrial, UniProt Q8K3J1)
Ndufs1 (NADH-ubiquinone oxidoreductase 75 kDa subunit, mitochondrial, UniProt Q91VD9)
Ndufs2 (NADH dehydrogenase [ubiquinone] iron-sulfur protein 2, mitochondrial, UniProt Q91WD5)
Ndufv1 (NADH dehydrogenase [ubiquinone] flavoprotein 1, mitochondrial, UniProt Q91YT0)
Ndufa10 (NADH dehydrogenase [ubiquinone] 1 alpha subcomplex subunit 10, mitochondrial, UniProt Q99LC3)
Ndufs5 (NADH dehydrogenase [ubiquinone] iron-sulfur protein 5, UniProt Q99LY9)
Ndufa5 (NADH dehydrogenase [ubiquinone] 1 alpha subcomplex subunit 5, UniProt Q9CPP6)
Ndufb2 (NADH dehydrogenase [ubiquinone] 1 beta subcomplex subunit 2, mitochondrial, UniProt Q9CPU2)
Ndufc2 (NADH dehydrogenase [ubiquinone] 1 subunit C2, UniProt Q9CQ54)
Ndufa2 (NADH dehydrogenase [ubiquinone] 1 alpha subcomplex subunit 2, UniProt Q9CQ75)
Ndufa3 (NADH dehydrogenase [ubiquinone] 1 alpha subcomplex subunit 3, UniProt Q9CQ91)
Ndufb4 (NADH dehydrogenase [ubiquinone] 1 beta subcomplex subunit 4, UniProt Q9CQC7)
Ndufb5 (NADH dehydrogenase [ubiquinone] 1 beta subcomplex subunit 5, mitochondrial, UniProt Q9CQH3)
Ndufb9 (NADH dehydrogenase [ubiquinone] 1 beta subcomplex subunit 9, UniProt Q9CQJ8)
Ndufc1 (NADH dehydrogenase [ubiquinone] 1 subunit C1, mitochondrial, UniProt Q9CQY9)
Ndufa6 (NADH dehydrogenase [ubiquinone] 1 alpha subcomplex subunit 6, UniProt Q9CQZ5)
Ndufb3 (NADH dehydrogenase [ubiquinone] 1 beta subcomplex subunit 3, UniProt Q9CQZ6)
Ndufab1 (Acyl carrier protein, mitochondrial, UniProt Q9CR21)
Ndufb7 (NADH dehydrogenase [ubiquinone] 1 beta subcomplex subunit 7, UniProt Q9CR61)
Ndufs4 (NADH dehydrogenase [ubiquinone] iron-sulfur protein 4, mitochondrial, UniProt Q9CXZ1)
Ndufb8 (NADH dehydrogenase [ubiquinone] 1 beta subcomplex subunit 8, mitochondrial, UniProt Q9D6J5)
Ndufv2 (NADH dehydrogenase [ubiquinone] flavoprotein 2, mitochondrial, UniProt Q9D6J6)
Ndufa11 (NADH dehydrogenase [ubiquinone] 1 alpha subcomplex subunit 11, UniProt Q9D8B4)
Ndufa9 (NADH dehydrogenase [ubiquinone] 1 alpha subcomplex subunit 9, mitochondrial, UniProt Q9DC69)
Ndufs7 (NADH dehydrogenase [ubiquinone] iron-sulfur protein 7, mitochondrial, UniProt Q9DC70)
Ndufa8 (NADH dehydrogenase [ubiquinone] 1 alpha subcomplex subunit 8, UniProt Q9DCJ5)
Ndufb10 (NADH dehydrogenase [ubiquinone] 1 beta subcomplex subunit 10, UniProt Q9DCS9)
Ndufs3 (NADH dehydrogenase [ubiquinone] iron-sulfur protein 3, mitochondrial, UniProt Q9DCT2)
Ndufa13 (NADH dehydrogenase [ubiquinone] 1 alpha subcomplex subunit 13, UniProt Q9ERS2)
Ndufa7 (NADH dehydrogenase [ubiquinone] 1 alpha subcomplex subunit 7, UniProt Q9Z1P6)

EC: 7.1.1.2
Rhea reactions: RHEA:29091
Evidence: biological system reconstruction evidence based on inference from background scientific knowledge used in manual assertion (ECO:0005547)
References: PMID 16828051, PMID 16756485, PMID 24344204